NAC domain-containing protein
KEGG ortholog K28559

[Genes in model organisms]
Arabidopsis thaliana (thale cress): NAC061, NAC090
Oryza sativa japonica (Japanese rice): 4324781, 4338926, 4349814, 4351545
